Pathway figure: TLR ligands and signalling
Paper: Innate immunity and adjuvants. Shizuo Akira. Philos Trans R Soc Lond B Biol Sci. 2011 Oct 12;366(1579):2748-2755. PMC3146784, F2
Candidate Homo sapiens genes, from OCR of the figure and alias matching: TLR2, TLR5, TLR4, TLR6, TIRAP, MYD88, TLR3, IRF3, TLR7, TLR9, IRF7
Candidate Mus musculus genes, from OCR of the figure and alias matching: Tlr2, Tlr5, Tlr6, Tirap, Myd88, Tlr3, Irf3, Tlr7, Tlr9, Irf7

Caption: TLR ligands and signalling. TLR receptors recognize different microbial components: the heterodimer of TLR4 and MD-2 recognizes lipopolysaccharide (LPS); TLR2 recognizes triacyl and diacyl portions of lipoproteins together with TLR1 or TLR6, respectively; TLR5 recognizes flagellin, a major component of flagella; TLR3 recognizes double-stranded RNA; TLR7 recognizes single-stranded RNA and TLR9 recognizes bacterial and viral DNA, the so-called CpG DNA. The signalling pathways of TLRs are mediated by selective usage of adaptor molecules, MyD88, TRIF, TIRAP and TRAM. MyD88 is involved in all TLR signalling except for TLR3. TRIF is involved in TLR3 and TLR4 dependent activation of IRF3 via IKKi/TBK1, resulting in type 1 interferon production. TRAM is responsible for the TLR4-MyD88 dependent pathway involving recruitment of TRIF to the cytoplasmic portion of TLR4. TIRAP is involved in recruiting MyD88 to the cytoplasmic portions of TLR2 and TLR4. TLR7 and TLR9-dependent production of type 1 interferon requires direct interaction of MyD88 and IRF7, which occurs only in plasmacytoid dendritic cells. Nucleic acid-recognizing TLRs (TLR3, TLR7, TLR9) are present in the endosome.
